Inosine Monophosphate
Canis lupus familiaris, Comparative Toxicogenomics Database, MeSH D007291

Effects on cell and tissue processes:
- [Guanosine Monophosphate co-treated with Inosine Monophosphate] affects cell growth, in Bone Marrow, Mesoderm, Enterocytes, Cells, Cultured (PMID 25976427)
- [Guanosine Monophosphate co-treated with Inosine Monophosphate] affects cell growth, in Bone Marrow, Mesoderm, Stem Cells, Cells, Cultured (PMID 25976427)
- [Guanosine Monophosphate co-treated with Inosine Monophosphate] results in decreased cell population proliferation, in Kidney Tubules, Proximal, Cells, Cultured (PMID 25458622)
